OTUD7A (Homo sapiens): relations recorded in Comparative Toxicogenomics Database
This database curates links between chemicals and genes. Its gene-to-gene pairs are inferred by rule, often only because both genes are linked to the same chemical, so the cited papers may not show a direct effect.

OTUD7A is affected by Aflatoxin B2 alpha [PMID 30157460]; CGP 52608 [PMID 28238834]; N-Nitrosopyrrolidine [PMID 32234424]; O-methyleugenol [PMID 32234424]; aflatoxin B1 [PMID 30157460, 32234424]; all-trans-retinoic acid [PMID 33167477]; benzo[a]pyrene [PMID 30157460]; benzo[e]pyrene [PMID 30157460]; bisphenol A [PMID 31601247, 32028606]; fulvestrant [PMID 31601247]; lead(0) [PMID 28903495]; methapyrilene [PMID 30157460]; paracetamol [PMID 22230336, 29067470]; sulforaphane [PMID 31838189]; triclosan [PMID 30510588]; valproic acid [PMID 29154799].
OTUD7A is in a complex with RORA.